A biochemical reaction

Equation:
S-Octanoyl-L-cysteinyl-protein + (2-Aminobenzoyl)acetate <=> 1-(2-Aminophenyl)decane-1,3-dione + CO2 + L-Cysteinyl-protein

Compounds:
- CO2 (C00011, CO2)
- (2-Aminobenzoyl)acetate (C21453, C9H9NO3)
- L-Cysteinyl-protein (C21487, C3H6NOS2R)
- S-Octanoyl-L-cysteinyl-protein (C21489, C11H20NO2SR)
- 1-(2-Aminophenyl)decane-1,3-dione (C21490, C16H23NO2)

Pathways:
- Phenazine biosynthesis (map00405)
- Biosynthesis of secondary metabolites (map01110)

The reaction described above: octanoyl-CoA:2-aminobenzoylacetate octanoyltransferase
KEGG reaction R11589

Enzymes:
- 2-heptyl-4(1H)-quinolone synthase (EC 2.3.1.230)

Orthologs:
- 2-heptyl-4(1H)-quinolone synthase subunit PqsB (pqsB, K18001)
- 2-heptyl-4(1H)-quinolone synthase subunit PqsC (pqsC, K18002)

Comment:
- multi-step reaction

Cross-references:
- RHEA: 50407
